# cytochrome P450 family 4 subfamily A11
KEGG ortholog K17687
Symbol: CYP4A11
EC: 1.14.14.1

[Functional classification]
- KEGG Orthology (KO) > Brite Hierarchies > Protein families: metabolism > Cytochrome P450
- Enzymes > 1. Oxidoreductases > 1.14  Acting on paired donors, with incorporation or reduction of molecular oxygen > 1.14.14  With reduced flavin or flavoprotein as one donor, and incorporation of one atom of oxygen into the other donor > 1.14.14.1  unspecific monooxygenase
- Cytochrome P450 > Cytochrome P450, animal type > CYP4 family

[Genes in model organisms]
- Homo sapiens (human): CYP4A11, CYP4A22

[Cross-references]
- GO: 0052869

[References]
- Palmer CN et al. Characterization of a cDNA encoding a human kidney, cytochrome P-450 4A fatty acid omega-hydroxylase and the cognate enzyme expressed in Escherichia coli. Biochim Biophys Acta 1172:161-6 (1993) PMID:7679927 [CYP4A11]
- Kawashima H et al. Human fatty acid omega-hydroxylase, CYP4A11: determination of complete genomic sequence and characterization of purified recombinant protein. Arch Biochem Biophys 378:333-9 (2000) PMID:10860550 [CYP4A22]
- Johnson EF et al. Cloning and expression of three rabbit kidney cDNAs encoding lauric acid omega-hydroxylases. Biochemistry 29:873-9 (1990) PMID:2340280 [CYP4A5]
